Engineering Brain-Specific Pericytes from Human Pluripotent Stem Cells
Engineering Brain-Specific Pericytes from Human Pluripotent Stem Cells. Richard Jeske, et al. Tissue Eng Part B Rev.  August 2020;26(4):367-382. PMC7462039, F1

The role of brain pericyte function. (A) Overall schematic cell–cell interactions in BBBs: pericytes, endothelial cells, astrocytes, and neurons, and the role of pericytes in BBB. Functional pericytes maintain BBB integrity, while the pericyte loss leads to BBB breakdown. (B) The role of PDGF-BB-PDGFRβ pathway in pericyte function. Endothelial cells secrete PDGF-BB that binds to PDGFRβ, resulting in receptor dimerization and phosphorylation of tyrosine on the cytoplasmic side of the receptor. For example, Src homology 2 (SH2) domain-containing proteins (e.g., SHP-2, PI3K, etc.) bind to distinct tyrosine residues, activating signaling pathways and transcription factors that regulate cell survival (e.g., mTOR), differentiation (e.g., TGF-β), migration (e.g., ERK), proliferation (e.g., TGF-β), apoptosis (e.g., ROS and caspase), and leukocyte trafficking (induced by pro-inflammatory cytokines). Adapted from Sweeney et al. CREB, cAMP response element-binding protein; GAP, GTPase-activating proteins; PLC, phospholipase C; PKC, protein kinase C; PRKCD, protein kinase C delta signaling axis; BBB, blood–brain barrier; CBF, cerebral blood flow; ROS, reactive oxygen species; PI3K, phosphatidylinositol 3-kinase; ERK, extracellular-signal-regulated kinase; TGF, transforming growth factor; PDGF-B, platelet-derived growth factor-B; PDGFRβ, platelet-derived growth factor receptor β. Color images are available online.

Candidate Homo sapiens genes, from OCR of the figure and alias matching: LRP1, RHO, PDGFRB, SP1, MTOR, FOXO1, EGFR
